EC 2.7.7.18: nicotinate-nucleotide adenylyltransferase (BRENDA) (part 1 of 3)
Reaction: ATP + beta-nicotinate D-ribonucleotide = diphosphate + deamido-NAD+
Class: Transferases > Transferring phosphorus-containing groups > Nucleotidyltransferases
Synonyms: adenylyltransferase, nicotinate mononucleotide, Arabidopsis thaliana nicotinate/nicotinamide mononucleotide adenyltransferase, AtNMNAT, deamido-NAD+ pyrophosphorylase, deamidonicotinamide adenine dinucleotide pyrophosphorylase, M6_Spy0291, nadD, NaMN AT, NaMN-ATase, NaMNAT, nicotinamide/nicotinic acid mononucleotide adenylyltransferase, nicotinamide/nicotinic acid mononucleotide adenylyltransferase 1, nicotinate/nicotinamide mononucleotide adenyltransferase, nicotinic acid mononucleotide adenylyltransferase, NMN/NaMN adenylyltransferase, NMN/NaMN adenylyltransferase 2, NMN/NaMN adenylyltransferase 3, NMNAT1, NMNAT2, NMNAT3, sp.NadD
BRENDA pathways: NAD metabolism
KEGG pathways: Nicotinate and nicotinamide metabolism
MetaCyc pathways: NAD biosynthesis from 2-amino-3-carboxymuconate semialdehyde; NAD biosynthesis from nicotinamide; NAD de novo biosynthesis I; NAD de novo biosynthesis III; NAD de novo biosynthesis IV (anaerobic); NAD salvage (plants); NAD salvage pathway I (PNC VI cycle); NAD salvage pathway II (PNC IV cycle); NAD salvage pathway IV (from nicotinamide riboside); NAD salvage pathway V (PNC V cycle)

Protein in Mycobacterium tuberculosis: nadD (P9WJJ5) (gene nadD) [Rodionova 2015]
Natural substrates and products in Mycobacterium tuberculosis: ATP + nicotinate beta-D-ribonucleotide -> diphosphate + deamido-NAD+ [Rodionova 2015]
Cofactors in Mycobacterium tuberculosis: ATP (binding site structure, overview) [Rodionova 2015]
Metals and ions in Mycobacterium tuberculosis: Mg2+ (required) [Rodionova 2015]
Inhibitors (-) in Mycobacterium tuberculosis: 2-(2,4-dimethylphenyl)-N-(4-([(5-methyl-3-isoxazolyl)amino]sulfonyl)phenyl)-4-quinolinecarboxamide (MIC80 values of 0.02-0.1 mM and above. The compounds show no inhibition of the human enzyme) [Rodionova 2015]; 2-(2,4-dimethylphenyl)-N-[4-(1,3-thiazol-2-ylsulfamoyl)phenyl]quinoline-4-carboxamide [Rodionova 2015]; 2-(2,4-dimethylphenyl)-N-[4-[(5-methyl-1,2-oxazol-3-yl)sulfamoyl]phenyl]quinoline-4-carboxamide [Rodionova 2015]; 2-(2-chlorophenyl)-N-[4-(1,3-thiazol-2-ylsulfamoyl)phenyl]quinoline-4-carboxamide [Rodionova 2015]; 2-(4-bromophenyl)-N-[4-[(4-methylpyrimidin-2-yl)sulfamoyl]phenyl]quinoline-4-carboxamide [Rodionova 2015]; 2-(furan-2-yl)-N-[3-(3,4,5,6-tetrahydropyridin-2-ylsulfamoyl)phenyl]quinoline-4-carboxamide [Rodionova 2015]; 2-(furan-2-yl)-N-[3-methoxy-4-(morpholin-4-ylsulfonyl)phenyl]quinoline-4-carboxamide [Rodionova 2015]; 2-(furan-2-yl)-N-[3-methyl-4-(morpholin-4-ylsulfonyl)phenyl]quinoline-4-carboxamide [Rodionova 2015]; 2-(pyridin-4-yl)-N-[4-(1,3-thiazol-2-ylsulfamoyl)phenyl]quinoline-4-carboxamide [Rodionova 2015]; 2-phenyl-N-[4-(1,3-thiazol-2-ylsulfamoyl)phenyl]quinoline-4-carboxamide [Rodionova 2015]; 3-(1,3-dioxo-1,3-dihydro-2H-isoindol-2-yl)-N-[4-(1,3-thiazol-2-ylsulfamoyl)phenyl]benzamide [Rodionova 2015]; 4-[ethyl(phenyl)sulfamoyl]-N-[5-(2-methoxyphenyl)-1,3,4-oxadiazol-2-yl]benzamide [Rodionova 2015]; inhibitory profiling of partially active mutants and wild-type enzyme MtNadD using small molecule inhibitors, overview. Substrate inhibition in an ordered bi-reactant system [Rodionova 2015]; N-[3-(3,4-dihydro-2H-pyrrol-5-ylsulfamoyl)phenyl]-2-(furan-2-yl)quinoline-4-carboxamide [Rodionova 2015]; N-[3-[1-(6-chloro-4-phenylquinazolin-2-yl)-5-(furan-2-yl)-4,5-dihydro-1H-pyrazol-3-yl]phenyl]methanesulfonamide [Rodionova 2015]; N-[4-(3,4-dihydro-2H-pyrrol-5-ylsulfamoyl)phenyl]-2-(furan-2-yl)quinoline-4-carboxamide [Rodionova 2015]; N-[4-(4-iodophenyl)-1,3-thiazol-2-yl]-3-[(phenylsulfonyl)amino]benzamide [Rodionova 2015]; N-[4-(4-methoxyphenyl)-1,3-thiazol-2-yl]-3-[(phenylsulfonyl)amino]benzamide [Rodionova 2015]; N-[4-[(3,4-dimethyl-1,2-oxazol-5-yl)sulfamoyl]-3-methylphenyl]-2-(4-methoxyphenyl)quinoline-4-carboxamide [Rodionova 2015]; N-[4-[(3,4-dimethyl-1,2-oxazol-5-yl)sulfamoyl]-3-methylphenyl]-2-(4-methylphenyl)quinoline-4-carboxamide [Rodionova 2015]; S-(4-bromo-8-chloronaphthalen-1-yl) [4-(1,3-thiazol-2-ylsulfamoyl)phenyl]carbamothioate [Rodionova 2015]
Ki in Mycobacterium tuberculosis: inhibition kinetics, overview [Rodionova 2015]; 0.024 mM for 2-(2,4-dimethylphenyl)-N-(4-([(5-methyl-3-isoxazolyl)amino]sulfonyl)phenyl)-4-quinolinecarboxamide (pH 7.5, 37°C, recombinant mutant T12A) [Rodionova 2015]; 0.03 mM for 2-(2,4-dimethylphenyl)-N-(4-([(5-methyl-3-isoxazolyl)amino]sulfonyl)phenyl)-4-quinolinecarboxamide (pH 7.5, 37°C, recombinant mutant W117A) [Rodionova 2015]; 0.035 mM for 2-(2,4-dimethylphenyl)-N-(4-([(5-methyl-3-isoxazolyl)amino]sulfonyl)phenyl)-4-quinolinecarboxamide (pH 7.5, 37°C, recombinant wild-type enzyme) [Rodionova 2015]; 0.037 mM for 2-(2,4-dimethylphenyl)-N-(4-([(5-methyl-3-isoxazolyl)amino]sulfonyl)phenyl)-4-quinolinecarboxamide (pH 7.5, 37°C, recombinant mutant P44A) [Rodionova 2015]; 0.056 mM for 2-(2,4-dimethylphenyl)-N-(4-([(5-methyl-3-isoxazolyl)amino]sulfonyl)phenyl)-4-quinolinecarboxamide (pH 7.5, 37°C, recombinant mutant W45A) [Rodionova 2015]; 0.094 mM for 2-(2,4-dimethylphenyl)-N-(4-([(5-methyl-3-isoxazolyl)amino]sulfonyl)phenyl)-4-quinolinecarboxamide (pH 7.5, 37°C, recombinant mutant K47A) [Rodionova 2015]; 0.114 mM for 2-(2,4-dimethylphenyl)-N-(4-([(5-methyl-3-isoxazolyl)amino]sulfonyl)phenyl)-4-quinolinecarboxamide (pH 7.5, 37°C, recombinant mutant T86A) [Rodionova 2015]
IC50 in Mycobacterium tuberculosis: 0.017 mM for 2-(furan-2-yl)-N-[3-(3,4,5,6-tetrahydropyridin-2-ylsulfamoyl)phenyl]quinoline-4-carboxamide (pH 7.5, 37°C, recombinant wild-type enzyme) [Rodionova 2015]; 0.024 mM for 3-(1,3-dioxo-1,3-dihydro-2H-isoindol-2-yl)-N-[4-(1,3-thiazol-2-ylsulfamoyl)phenyl]benzamide (pH 7.5, 37°C, recombinant wild-type enzyme) [Rodionova 2015]; 0.024 mM for S-(4-bromo-8-chloronaphthalen-1-yl) [4-(1,3-thiazol-2-ylsulfamoyl)phenyl]carbamothioate (pH 7.5, 37°C, recombinant wild-type enzyme) [Rodionova 2015]; 0.033 mM for 2-(2-chlorophenyl)-N-[4-(1,3-thiazol-2-ylsulfamoyl)phenyl]quinoline-4-carboxamide (pH 7.5, 37°C, recombinant wild-type enzyme) [Rodionova 2015]; 0.035 mM for 2-(2,4-dimethylphenyl)-N-[4-[(5-methyl-1,2-oxazol-3-yl)sulfamoyl]phenyl]quinoline-4-carboxamide (pH 7.5, 37°C, recombinant wild-type enzyme) [Rodionova 2015]; 0.036 mM for 2-(2,4-dimethylphenyl)-N-[4-(1,3-thiazol-2-ylsulfamoyl)phenyl]quinoline-4-carboxamide (pH 7.5, 37°C, recombinant wild-type enzyme) [Rodionova 2015]; 0.043 mM for 2-phenyl-N-[4-(1,3-thiazol-2-ylsulfamoyl)phenyl]quinoline-4-carboxamide (pH 7.5, 37°C, recombinant wild-type enzyme) [Rodionova 2015]; 0.046 mM for N-[4-(3,4-dihydro-2H-pyrrol-5-ylsulfamoyl)phenyl]-2-(furan-2-yl)quinoline-4-carboxamide (pH 7.5, 37°C, recombinant wild-type enzyme) [Rodionova 2015]; 0.049 mM for N-[3-(3,4-dihydro-2H-pyrrol-5-ylsulfamoyl)phenyl]-2-(furan-2-yl)quinoline-4-carboxamide (pH 7.5, 37°C, recombinant wild-type enzyme) [Rodionova 2015]; 0.049 mM for 2-(4-bromophenyl)-N-[4-[(4-methylpyrimidin-2-yl)sulfamoyl]phenyl]quinoline-4-carboxamide (pH 7.5, 37°C, recombinant wild-type enzyme) [Rodionova 2015]; 0.051 mM for 2-(furan-2-yl)-N-[3-methyl-4-(morpholin-4-ylsulfonyl)phenyl]quinoline-4-carboxamide (pH 7.5, 37°C, recombinant wild-type enzyme) [Rodionova 2015]; 0.056 mM for 2-(pyridin-4-yl)-N-[4-(1,3-thiazol-2-ylsulfamoyl)phenyl]quinoline-4-carboxamide (pH 7.5, 37°C, recombinant wild-type enzyme) [Rodionova 2015]; 0.074 mM for 2-(furan-2-yl)-N-[3-methoxy-4-(morpholin-4-ylsulfonyl)phenyl]quinoline-4-carboxamide (pH 7.5, 37°C, recombinant wild-type enzyme) [Rodionova 2015]; 0.096 mM for 4-[ethyl(phenyl)sulfamoyl]-N-[5-(2-methoxyphenyl)-1,3,4-oxadiazol-2-yl]benzamide (pH 7.5, 37°C, recombinant wild-type enzyme) [Rodionova 2015]; 0.116 mM for N-[4-(4-methoxyphenyl)-1,3-thiazol-2-yl]-3-[(phenylsulfonyl)amino]benzamide (pH 7.5, 37°C, recombinant wild-type enzyme) [Rodionova 2015]; 0.13 mM for N-[4-[(3,4-dimethyl-1,2-oxazol-5-yl)sulfamoyl]-3-methylphenyl]-2-(4-methylphenyl)quinoline-4-carboxamide (pH 7.5, 37°C, recombinant wild-type enzyme) [Rodionova 2015]
IC50 in Mycobacterium tuberculosis: 0.13 mM for N-[4-[(3,4-dimethyl-1,2-oxazol-5-yl)sulfamoyl]-3-methylphenyl]-2-(4-methoxyphenyl)quinoline-4-carboxamide (pH 7.5, 37°C, recombinant wild-type enzyme) [Rodionova 2015]; 0.13 mM for N-[3-[1-(6-chloro-4-phenylquinazolin-2-yl)-5-(furan-2-yl)-4,5-dihydro-1H-pyrazol-3-yl]phenyl]methanesulfonamide (pH 7.5, 37°C, recombinant wild-type enzyme) [Rodionova 2015]; 0.18 mM for N-[4-(4-iodophenyl)-1,3-thiazol-2-yl]-3-[(phenylsulfonyl)amino]benzamide (pH 7.5, 37°C, recombinant wild-type enzyme) [Rodionova 2015]
KM in Mycobacterium tuberculosis: steady-state kinetic analysis, sequential kinetic mechanism, bisubstrate enzyme kinetics, overview [Rodionova 2015]; 0.006 mM for ATP (pH 7.5, 37°C, recombinant mutant K47A) [Rodionova 2015]; 0.011 mM for ATP (pH 7.5, 37°C, recombinant mutant T86A) [Rodionova 2015]; 0.011 mM for ATP (pH 7.5, 37°C, recombinant mutant W45A) [Rodionova 2015]; 0.017 mM for ATP (pH 7.5, 37°C, recombinant mutant P44A) [Rodionova 2015]; 0.023 mM for ATP (pH 7.5, 37°C, recombinant mutant W117F) [Rodionova 2015]; 0.033 mM for ATP (pH 7.5, 37°C, recombinant mutant Q46A) [Rodionova 2015]; 0.041 mM for ATP (pH 7.5, 37°C, recombinant wild-type enzyme) [Rodionova 2015]; 0.042 mM for ATP (pH 7.5, 37°C, recombinant mutant T12A) [Rodionova 2015]; 0.17 mM for ATP (pH 7.5, 37°C, recombinant mutant L164A) [Rodionova 2015]; 0.19 mM for ATP (pH 7.5, 37°C, recombinant mutant L164Q) [Rodionova 2015]; 0.33 mM for nicotinate beta-D-ribonucleotide (pH 7.5, 37°C, recombinant mutant Q46A) [Rodionova 2015]; 0.43 mM for nicotinate beta-D-ribonucleotide (pH 7.5, 37°C, recombinant mutant L164Q) [Rodionova 2015]; 0.48 mM for nicotinate beta-D-ribonucleotide (pH 7.5, 37°C, recombinant wild-type enzyme) [Rodionova 2015]; 0.52 mM for nicotinate beta-D-ribonucleotide (pH 7.5, 37°C, recombinant mutant L164A) [Rodionova 2015]; 0.53 mM for nicotinate beta-D-ribonucleotide (pH 7.5, 37°C, recombinant mutant T12A) [Rodionova 2015]; 0.84 mM for nicotinate beta-D-ribonucleotide (pH 7.5, 37°C, recombinant mutant P44A) [Rodionova 2015]; 0.98 mM for nicotinate beta-D-ribonucleotide (pH 7.5, 37°C, recombinant mutant W45A) [Rodionova 2015]; 1.13 mM for nicotinate beta-D-ribonucleotide (pH 7.5, 37°C, recombinant mutant W117F) [Rodionova 2015]; 2.67 mM for nicotinate beta-D-ribonucleotide (pH 7.5, 37°C, recombinant mutant W117A) [Rodionova 2015]; 2.7 mM for nicotinate beta-D-ribonucleotide (pH 7.5, 37°C, recombinant mutant K47A) [Rodionova 2015]; 2.8 mM for nicotinate beta-D-ribonucleotide (pH 7.5, 37°C, recombinant mutant T86A) [Rodionova 2015]
kcat in Mycobacterium tuberculosis: 0.002 s-1 for nicotinate beta-D-ribonucleotide (pH 7.5, 37°C, recombinant mutant W117A) [Rodionova 2015]; 0.015 s-1 for nicotinate beta-D-ribonucleotide (pH 7.5, 37°C, recombinant mutant L164Q) [Rodionova 2015]; 0.02 s-1 for nicotinate beta-D-ribonucleotide (pH 7.5, 37°C, recombinant mutant K47A) [Rodionova 2015]; 0.03 s-1 for nicotinate beta-D-ribonucleotide (pH 7.5, 37°C, recombinant mutant W117F) [Rodionova 2015]; 0.13 s-1 for nicotinate beta-D-ribonucleotide (pH 7.5, 37°C, recombinant mutant L164A) [Rodionova 2015]; 0.2 s-1 for nicotinate beta-D-ribonucleotide (pH 7.5, 37°C, recombinant mutant T86A) [Rodionova 2015]; 0.22 s-1 for nicotinate beta-D-ribonucleotide (pH 7.5, 37°C, recombinant mutant T12A) [Rodionova 2015]; 0.36 s-1 for nicotinate beta-D-ribonucleotide (pH 7.5, 37°C, recombinant mutant P44A) [Rodionova 2015]; 0.37 s-1 for nicotinate beta-D-ribonucleotide (pH 7.5, 37°C, recombinant mutant W45A) [Rodionova 2015]; 4.7 s-1 for nicotinate beta-D-ribonucleotide (pH 7.5, 37°C, recombinant mutant Q46A) [Rodionova 2015]; 5.5 s-1 for nicotinate beta-D-ribonucleotide (pH 7.5, 37°C, recombinant wild-type enzyme) [Rodionova 2015]
kcat/KM in Mycobacterium tuberculosis: 0.0008 mM-1 s-1 for nicotinate beta-D-ribonucleotide (pH 7.5, 37°C, recombinant mutant W117A) [Rodionova 2015]; 0.007 mM-1 s-1 for nicotinate beta-D-ribonucleotide (pH 7.5, 37°C, recombinant mutant K47A) [Rodionova 2015]; 0.008 mM-1 s-1 for ATP (pH 7.5, 37°C, recombinant mutant L164Q) [Rodionova 2015]; 0.03 mM-1 s-1 for nicotinate beta-D-ribonucleotide (pH 7.5, 37°C, recombinant mutant W117F) [Rodionova 2015]; 0.04 mM-1 s-1 for nicotinate beta-D-ribonucleotide (pH 7.5, 37°C, recombinant mutant L164Q) [Rodionova 2015]; 0.07 mM-1 s-1 for nicotinate beta-D-ribonucleotide (pH 7.5, 37°C, recombinant mutant T86A) [Rodionova 2015]; 0.08 mM-1 s-1 for ATP (pH 7.5, 37°C, recombinant mutant L164A) [Rodionova 2015]; 0.4 mM-1 s-1 for nicotinate beta-D-ribonucleotide (pH 7.5, 37°C, recombinant mutant P44A) [Rodionova 2015]; 0.4 mM-1 s-1 for nicotinate beta-D-ribonucleotide (pH 7.5, 37°C, recombinant mutant T12A) [Rodionova 2015]; 0.4 mM-1 s-1 for nicotinate beta-D-ribonucleotide (pH 7.5, 37°C, recombinant mutant W45A) [Rodionova 2015]; 1.3 mM-1 s-1 for ATP (pH 7.5, 37°C, recombinant mutant W117F) [Rodionova 2015]; 2.5 mM-1 s-1 for nicotinate beta-D-ribonucleotide (pH 7.5, 37°C, recombinant mutant L164A) [Rodionova 2015]; 3 mM-1 s-1 for ATP (pH 7.5, 37°C, recombinant mutant K47A) [Rodionova 2015]; 5 mM-1 s-1 for ATP (pH 7.5, 37°C, recombinant mutant T12A) [Rodionova 2015]; 12 mM-1 s-1 for nicotinate beta-D-ribonucleotide (pH 7.5, 37°C, recombinant wild-type enzyme) [Rodionova 2015]; 14 mM-1 s-1 for nicotinate beta-D-ribonucleotide (pH 7.5, 37°C, recombinant mutant Q46A) [Rodionova 2015]; 18 mM-1 s-1 for ATP (pH 7.5, 37°C, recombinant mutant T86A) [Rodionova 2015]; 21 mM-1 s-1 for ATP (pH 7.5, 37°C, recombinant mutant P44A) [Rodionova 2015]; 34 mM-1 s-1 for ATP (pH 7.5, 37°C, recombinant mutant W45A) [Rodionova 2015]; 134 mM-1 s-1 for ATP (pH 7.5, 37°C, recombinant wild-type enzyme) [Rodionova 2015]; 142 mM-1 s-1 for ATP (pH 7.5, 37°C, recombinant mutant Q46A) [Rodionova 2015]
Function in Mycobacterium tuberculosis: the enzyme has a unique 310 helix that locks the active site in an over-closed conformation. This renders the enzyme inactive as it is topologically incompatible with substrate binding and catalysis. The enzyme contains the signature motifs GXFXPX(H/T)XXH and SXTXXR mainly implicated in ATP binding. Mechanistic modelling, overview [Rodionova 2015]; physiological function (nicotinate mononucleotide adenylyltransferase NadD is an essential enzyme in the biosynthesis of the NAD+ cofactor) [Rodionova 2015]
Variants in Mycobacterium tuberculosis: D14A (site-directed mutagenesis, almost inactive mutant) [Rodionova 2015]; H17A (site-directed mutagenesis, almost inactive mutant) [Rodionova 2015]; H20A (site-directed mutagenesis, almost inactive mutant) [Rodionova 2015]; K47A (site-directed mutagenesis, the mutant shows a decrease in Km for ATP and a 6fold increase in Km for nicotinate beta-D-ribonucleotide and a nearly abolished enzyme activity) [Rodionova 2015]; L164A (site-directed mutagenesis, the L164A mutant elutes as both a monomer and a dimer during purification, the mutant shows 40fold reduced activity compared to the wild-type enzyme) [Rodionova 2015]; L164Q (site-directed mutagenesis, the L164Q mutant elutes as both a monomer and a dimer during purification, almost inactive mutant) [Rodionova 2015]; P44A (site-directed mutagenesis, the mutant shows a decrease in Km for ATP) [Rodionova 2015]; Q46A (site-directed mutagenesis) [Rodionova 2015]; T12A (site-directed mutagenesis, the T12A mutant elutes as a dimer and as an aggregated protein during purification, the mutant shows highly reduced activity compared to the wild-type enzyme) [Rodionova 2015]; T86A (site-directed mutagenesis, the mutant shows highly reduced activity compared to the wild-type enzyme) [Rodionova 2015]; W117A (site-directed mutagenesis, the mutant shows a 10fold higher expression level compared to the wild-type enzyme in Escherichia coli, three-dimensional structure determination and analysis, the mutant shows highly reduced activity compared to the wild-type enzyme) [Rodionova 2015]; W117F (site-directed mutagenesis, the mutant shows highly reduced activity compared to the wild-type enzyme) [Rodionova 2015]; W45A (site-directed mutagenesis) [Rodionova 2015]
Subunits in Mycobacterium tuberculosis: homodimer (2 * 27000, SDS-PAGE) [Rodionova 2015]; three-dimensional structure enzyme structure determination and analysis, crystal structure analysis [Rodionova 2015]
Molecular weight in Mycobacterium tuberculosis: 27000 Da (2 * 27000, SDS-PAGE) [Rodionova 2015]; 54000 Da (about, gel filtration) [Rodionova 2015]
pH optimum in Mycobacterium tuberculosis: 7.5 (assay at) [Rodionova 2015]
Temperature optimum in Mycobacterium tuberculosis: 37 °C (assay at) [Rodionova 2015]
Crystal structure in Mycobacterium tuberculosis: purified recombinant wild-type and W117A mutant enzymes, sitting drop vapour diffusion method at 20°C, microcrystal seeding using hanging drops, mixing of 10 mg/ml protein in 20 mM Tris, pH 7.8, 200 mM NaCl, and 5% v/v glycerol with well solution containing 1.2-1.5 M MgSO4, 0.1 M MES buffer, pH 6.0-6.5, microseeds are added to the drops 1 h later, macrocrystals growth within 3-5 days., X-ray diffraction structure determination and analysis at 2.4 A resolution, molecular replacement [Rodionova 2015]
Cloning in Mycobacterium tuberculosis: gene nadD, sequence comparisons, recombinant expression of N-terminally His6-tagged wild-type and mutant enzymes in Escherichia coli strain BL21(DE3) [Rodionova 2015]
Purification in Mycobacterium tuberculosis: recombinant N-terminally His6-tagged wild-type and mutant enzymes from Escherichia coli strain BL21(DE3) by nickel affinity chromatography, tag cleavage from wild-type enzyme and W117A mutant enzyme through Ulp1 protease or TEV protease, and anion exchange chromatography and dialysis [Rodionova 2015]
Application in Mycobacterium tuberculosis: drug development (enzyme NadD is a potentially druggable target suitable for the development of selective inhibitors) [Rodionova 2015]; medicine (the enzyme is a target for developing antimycobacterial therapies) [Rodionova 2015]
Names used in Mycobacterium tuberculosis: nadD [Rodionova 2015]; nicotinate mononucleotide adenylyltransferase [Rodionova 2015]

Protein in Plasmodium falciparum: Q8IE38 (3D7 and D10 clones, gene PF13_0159) [O'Hara 2014]; Q8IE38 (catalyzes the reactions of both EC 2.7.7.18 and EC 2.7.7.1) [Bathke 2016]
Natural substrates and products in Plasmodium falciparum: ATP + nicotinate beta-D-ribonucleotide -> diphosphate + deamido-NAD+ [O'Hara 2014]
Substrates and products in Plasmodium falciparum: ATP + nicotinate beta-D-ribonucleotide -> diphosphate + deamido-NAD+ [O'Hara 2014]; ATP + nicotinic acid ribonucleotide -> diphosphate + deamido-NAD+ [Bathke 2016]
Cofactors in Plasmodium falciparum: ATP [O'Hara 2014]
Metals and ions in Plasmodium falciparum: Mg2+ required [O'Hara 2014]
Inhibitors (-) in Plasmodium falciparum: 5-(4-bromophenyl)-N'-[(E)-(1-methyl-1H-indol-3-yl)methylidene]-4-oxopentanehydrazide [O'Hara 2014]; 5-(4-bromophenyl)-N'-[(E)-(2,3-dimethoxynaphthalen-1-yl)methylidene]-4-oxopentanehydrazide [O'Hara 2014]; 5-(4-fluorophenyl)-N'-[(E)-(1-methyl-1H-indol-3-yl)methylidene]-4-oxopentanehydrazide [O'Hara 2014]; 5-[(2E)-2-(anthracen-9-ylmethylidene)hydrazinyl]-N-(4-bromophenyl)-5-oxopentanamide [O'Hara 2014]; 5-[(2E)-2-(anthracen-9-ylmethylidene)hydrazinyl]-N-(4-fluorophenyl)-5-oxopentanamide [O'Hara 2014]; 5-[(2E)-2-(biphenyl-4-ylmethylidene)hydrazinyl]-N-(4-bromophenyl)-5-oxopentanamide [O'Hara 2014]; 5-[(2E)-2-(biphenyl-4-ylmethylidene)hydrazinyl]-N-(4-fluorophenyl)-5-oxopentanamide [O'Hara 2014]; 5-[(2E)-2-[(2,3-dimethoxynaphthalen-1-yl)methylidene]hydrazinyl]-N-(4-fluorophenyl)-5-oxopentanamide [O'Hara 2014]; 5-[(4-bromophenyl)amino]-N'-[(E)-(1-methyl-1H-indol-3-yl)methylidene]hex-5-enehydrazide [O'Hara 2014]; inhibitor synthesis and in vivo evaluation, MIC50 values determined using a standard SYBR green growth assay on synchronous ring stage parasites, overview [O'Hara 2014]; N'-[(E)-(2,3-dimethoxynaphthalen-1-yl)methylidene]-5-(4-fluorophenyl)-4-oxopentanehydrazide [O'Hara 2014]; N'-[(E)-anthracen-9-ylmethylidene]-5-(2-bromophenyl)-4-oxopentanehydrazide [O'Hara 2014]; N'-[(E)-anthracen-9-ylmethylidene]-5-(2-hydroxyphenyl)-4-oxopentanehydrazide [O'Hara 2014]; N'-[(E)-anthracen-9-ylmethylidene]-5-(3-bromophenyl)-4-oxopentanehydrazide [O'Hara 2014]; N'-[(E)-anthracen-9-ylmethylidene]-5-(3-hydroxyphenyl)-4-oxopentanehydrazide [O'Hara 2014]; N'-[(E)-anthracen-9-ylmethylidene]-5-(4-bromophenyl)-4-oxopentanehydrazide [O'Hara 2014]; N'-[(E)-anthracen-9-ylmethylidene]-5-(4-fluorophenyl)-4-oxopentanehydrazide [O'Hara 2014]; N'-[(E)-anthracen-9-ylmethylidene]-5-(4-hydroxyphenyl)-4-oxopentanehydrazide [O'Hara 2014]; N'-[(E)-biphenyl-4-ylmethylidene]-5-(4-bromophenyl)-4-oxopentanehydrazide [O'Hara 2014]; N'-[(E)-biphenyl-4-ylmethylidene]-5-(4-fluorophenyl)-4-oxopentanehydrazide [O'Hara 2014]; N-(4-bromophenyl)-5-[(2E)-2-[(2,3-dimethoxynaphthalen-1-yl)methylidene]hydrazinyl]-5-oxopentanamide [O'Hara 2014]
KM in Plasmodium falciparum: 0.011 mM for nicotinic acid ribonucleotide (mutant C43A, pH not specified in the publication, temperature not specified in the publication) [Bathke 2016]; 0.022 mM for nicotinic acid ribonucleotide (wild-type, pH not specified in the publication, temperature not specified in the publication) [Bathke 2016]; 0.194 mM for nicotinic acid ribonucleotide (mutant C41A/C43A, pH not specified in the publication, temperature not specified in the publication) [Bathke 2016]; 0.323 mM for nicotinic acid ribonucleotide (mutant C41A, pH not specified in the publication, temperature not specified in the publication) [Bathke 2016]; 0.456 mM for ATP (mutant C41A/C43A, pH not specified in the publication, temperature not specified in the publication) [Bathke 2016]; 0.525 mM for ATP (wild-type, pH not specified in the publication, temperature not specified in the publication) [Bathke 2016]; 0.624 mM for ATP (mutant C43A, pH not specified in the publication, temperature not specified in the publication) [Bathke 2016]; 1.186 mM for ATP (mutant C41A, pH not specified in the publication, temperature not specified in the publication) [Bathke 2016]
kcat in Plasmodium falciparum: 0.037 s-1 for ATP (mutant C41A, pH not specified in the publication, temperature not specified in the publication) [Bathke 2016]; 0.065 s-1 for nicotinic acid ribonucleotide (wild-type, pH not specified in the publication, temperature not specified in the publication) [Bathke 2016]; 0.082 s-1 for ATP (wild-type, pH not specified in the publication, temperature not specified in the publication) [Bathke 2016]; 0.112 s-1 for nicotinic acid ribonucleotide (mutant C41A, pH not specified in the publication, temperature not specified in the publication) [Bathke 2016]; 0.7 s-1 for ATP (mutant C43A, pH not specified in the publication, temperature not specified in the publication) [Bathke 2016]; 1.033 s-1 for nicotinic acid ribonucleotide (mutant C43A, pH not specified in the publication, temperature not specified in the publication) [Bathke 2016]; 1.92 s-1 for ATP (mutant C41A/C43A, pH not specified in the publication, temperature not specified in the publication) [Bathke 2016]; 2.48 s-1 for nicotinic acid ribonucleotide (mutant C41A/C43A, pH not specified in the publication, temperature not specified in the publication) [Bathke 2016]
kcat/KM in Plasmodium falciparum: 0.03 mM-1 s-1 for ATP (mutant C41A, pH not specified in the publication, temperature not specified in the publication) [Bathke 2016]; 0.17 mM-1 s-1 for ATP (wild-type, pH not specified in the publication, temperature not specified in the publication) [Bathke 2016]; 0.35 mM-1 s-1 for nicotinic acid ribonucleotide (mutant C41A, pH not specified in the publication, temperature not specified in the publication) [Bathke 2016]; 1.17 mM-1 s-1 for ATP (mutant C43A, pH not specified in the publication, temperature not specified in the publication) [Bathke 2016]; 3 mM-1 s-1 for nicotinic acid ribonucleotide (wild-type, pH not specified in the publication, temperature not specified in the publication) [Bathke 2016]; 4.17 mM-1 s-1 for ATP (mutant C41A/C43A, pH not specified in the publication, temperature not specified in the publication) [Bathke 2016]; 9.38 mM-1 s-1 for nicotinic acid ribonucleotide (mutant C43A, pH not specified in the publication, temperature not specified in the publication) [Bathke 2016]; 12.83 mM-1 s-1 for nicotinic acid ribonucleotide (mutant C41A/C43A, pH not specified in the publication, temperature not specified in the publication) [Bathke 2016]
Function in Plasmodium falciparum: evolution the enzyme is highly diverged from the human homologue, but genetically similar to bacterial NMNATs [O'Hara 2014]; metabolism the essential enzyme catalyzes one step in the NAD+ pathway that synthesizes NAD+ from exogenous niacin [O'Hara 2014]; residue Asp110 is thought to either hydrogen bond with the adenosine monophosphate during the adenylyltransferase reaction or help with essential Mg+2 coordination during catalysis, the residue has an essential function [O'Hara 2014]; physiological function the enzyme is essential for NAD+ metabolism. The enzyme is able to genetically complement the closely related Escherichia coli NMNAT enzyme [O'Hara 2014]
Localisation in Plasmodium falciparum: cytoplasm [O'Hara 2014]
Variants in Plasmodium falciparum: D110A site-directed mutagenesis replacing the conserved catalytic site, inactive mutant [O'Hara 2014]; C41A (active site mutant, increase in Km values) [Bathke 2016]; C41A/C43A (active site mutant) [Bathke 2016]; C43A (active site mutant, 10fold increase in vmax value) [Bathke 2016]
Subunits in Plasmodium falciparum: x * 26000, recombinant His6-tagged enzyme, SDS-PAGE [O'Hara 2014]
Molecular weight in Plasmodium falciparum: 26000 [O'Hara 2014]
Temperature optimum in Plasmodium falciparum: 37 assay at [O'Hara 2014]
Crystal structure in Plasmodium falciparum: structures of NaMNAT in the product-bound state with nicotinic acid adenine dinucleotide and complexed with an alpha,beta-non-hydrolizable ATP analog to a resolution of 2.2 A and 2.5 A, respectively. NaMNAT possesses two cysteine residues within the active site likely to be involved in redox regulation of NaMNAT activity. NaMNAT is capable of utilizing nicotinic acid adenine dinucleotide and nicotinamide mononucleotide, reactions of EC 2.7.7.18 and EC 2.7.7.1, resectively, with a slight preference for nicotinic acid adenine dinucleotide [Bathke 2016]
Cloning in Plasmodium falciparum: gene PF13_0159, phylogenetic tree, recombinant expression of His6-tagged enzyme in Escherichia coli strain BL21 (RIL Codon PLUS), recombinant expression of GFP-tagged enzyme in Plasmodium falciparum ring stage D10 culture cells Plasmodium falciparum [O'Hara 2014]
Purification in Plasmodium falciparum: recombinant His6-tagged enzyme from Escherichia coli strain BL21 (RIL Codon PLUS) by nickel affinity chromatography [O'Hara 2014]
Names used in Plasmodium falciparum: nicotinate mononucleotide adenylyltransferase [O'Hara 2014]; PfNMNAT [O'Hara 2014]; PF3D7_1327600 [Bathke 2016]
KM (mM) in Plasmodium falciparum: 0.0199 ATP recombinant His6-tagged enzyme, pH 7.5, 37°C [O'Hara 2014]; 0.0358 nicotinate beta-D-ribonucleotide recombinant His6-tagged enzyme, pH 7.5, 37°C [O'Hara 2014]
pH Optimum in Plasmodium falciparum: 7.5 assay at [O'Hara 2014]

Protein in Escherichia coli: strains K-12 or B <3> [Imsande 1961]; studied in [Dahmen 1967, Stancek 2003, Zhai 2009, Gou 2012]; nadD (P0A752) [Zhang 2002, Lau 2009]; A0A140NE60 [Wang 2017]
Natural substrates and products in Escherichia coli: ATP + nicotinate ribonucleotide <=> diphosphate + deamido-NAD+ [Imsande 1961, Dahmen 1967]
Substrates and products in Escherichia coli: ATP + nicotinate ribonucleotide <=> diphosphate + deamido-NAD+ (i.e. nicotinate mononucleotide; product: i.e. nicotinic acid adenine dinucleotide) [Imsande 1961, Dahmen 1967]; ATP + 3-acetyl-pyridine-NAD+ -> ? (poor substrate) [Dahmen 1967]; ATP + 3-pyridinealdehyde-NAD+ -> ? (poor substrate) [Dahmen 1967]; ATP + nicotinamide ribonucleotide <=> diphosphate + NAD+ (i.e. NMN or nicotinamide mononucleotide, reverse reaction at 17% the rate of deamido-NAD+-synthesis) [Dahmen 1967]; ATP + nicotinate ribonucleotide <=> diphosphate + deamido-NAD+ (best substrate; product: i.e. nicotinic acid adenine dinucleotide) [Dahmen 1967]; deoxy-ATP + nicotinamide ribonucleotide -> ? [Dahmen 1967]; deoxy-ATP + nicotinate ribonucleotide -> ? [Dahmen 1967]; ATP + nicotinate ribonucleotide <=> diphosphate + deamido-NAD+ (i.e. nicotinate mononucleotide) [Zhang 2002, Stancek 2003]; ATP + nicotinamide ribonucleotide <=> diphosphate + NAD+ [Zhai 2009, Lau 2009]; ATP + nicotinic acid mononucleotide <=> nicotinic acid adenine dinucleotide + diphosphate [Zhai 2009]; nicotinic acid mononucleotide + ATP <=> nicotinic acid adenine dinucleotide + diphosphate [Lau 2009]; ATP + beta-nicotinate D-ribonucleotide -> diphosphate + deamido-NAD+ [Wang 2017]
Metals and ions in Escherichia coli: Mg2+ (requirement) [Imsande 1961, Dahmen 1967]; KCl (activation, 25 mM, NAD+-synthesis, not deamido-NAD+-synthesis) [Dahmen 1967]; NH4Cl (activation, can substitute for KCl) [Dahmen 1967]
Inhibitors (-) in Escherichia coli: NAD+ (deamido-NAD+ as substrate) [Dahmen 1967]
KM in Escherichia coli: 0.03 mM for nicotinate ribonucleotide (37°C, pH 7.5) [Imsande 1961]; 0.5 mM for ATP (37°C, pH 7.5) [Imsande 1961, Dahmen 1967]; 0.0045 mM for deamido-NAD+ (37°C, pH 7.5) [Dahmen 1967]; 0.08 mM for nicotinate ribonucleotide (37°C, pH 7.5) [Dahmen 1967]; 0.2 mM for nicotinamide ribonucleotide (37°C, pH 7.5) [Dahmen 1967]; 0.37 mM for NAD+ (37°C, pH 7.5) [Dahmen 1967]; 1.1 mM for diphosphate (37°C, pH 7.5) [Dahmen 1967]; 0.0017 mM for ATP [Lau 2009]; 0.7 mM for nicotinamide mononucleotide [Lau 2009]; 0.07 mM for beta-nicotinate D-ribonucleotide (mutant A86W/Y118N, pH 7.5, 30°C) [Wang 2017]; 0.11 mM for beta-nicotinate D-ribonucleotide (wild-type, pH 7.5, 30°C) [Wang 2017]; 1.7 mM for beta-nicotinate D-ribonucleotide (mutant Y84V/Y118D, pH 7.5, 30°C) [Wang 2017]
kcat in Escherichia coli: 1.5 s-1 for beta-nicotinate D-ribonucleotide (mutant Y84V/Y118D, pH 7.5, 30°C) [Wang 2017]; 4.9 s-1 for beta-nicotinate D-ribonucleotide (wild-type, pH 7.5, 30°C) [Wang 2017]; 25 s-1 for beta-nicotinate D-ribonucleotide (mutant A86W/Y118N, pH 7.5, 30°C) [Wang 2017]
kcat/KM in Escherichia coli: 0.86 mM-1 s-1 for beta-nicotinate D-ribonucleotide (mutant Y84V/Y118D, pH 7.5, 30°C) [Wang 2017]; 44 mM-1 s-1 for beta-nicotinate D-ribonucleotide (wild-type, pH 7.5, 30°C) [Wang 2017]; 332 mM-1 s-1 for beta-nicotinate D-ribonucleotide (mutant A86W/Y118N, pH 7.5, 30°C) [Wang 2017]
Specific activity in Escherichia coli: 0.0003 µmol/min/mg (3-acetyl-pyridine-NAD+ as substrate) [Dahmen 1967]; 0.0008 µmol/min/mg (3-pyridinealdehyde-NAD+ as substrate) [Dahmen 1967]; 0.004 µmol/min/mg (NAD+ as substrate) [Dahmen 1967]; 0.024 µmol/min/mg (deamido-NAD+ as substrate) [Dahmen 1967]
Variants in Escherichia coli: mutation in the nadD gene, renamed nadD72, leads to a temparature-sensitive strain which cannot grow on minimal medium [Stancek 2003]; A86W/Y118N (increase in activity, and mutant accepts nicotinamide ribonucleotide as substrate) [Wang 2017]; Y84V/Y118D (mutant prefers nicotinamide ribonucleotide over nicotinic acid ribonucleotide bas substrate) [Wang 2017]
Subunits in Escherichia coli: monomer [Zhai 2009, Lau 2009]
pH optimum in Escherichia coli: 7.5 [Imsande 1961]
Temperature optimum in Escherichia coli: 37 °C (assay at) [Imsande 1961, Dahmen 1967]
Thermal stability in Escherichia coli: 55 °C (5 min 54% loss of activity) [Dahmen 1967]; 60 °C (5 min 95% loss of activity) [Dahmen 1967]
Storage in Escherichia coli: 0-3°C, 31 days stable [Dahmen 1967]
Crystal structure in Escherichia coli: crystallization of the apo-enzyme to space group: P1 with 44% sovent, and in complex with deamido-NAD+ with 42.4% solvent in space group I222, hanging-drop vapour-diffusion method at 20°C in 100 mM Tris, pH 7, 200 mM NaCl and 800 mM sodium citrate [Zhang 2002]
Cloning in Escherichia coli: overexpression in Escherichia coli BL21 with a 6 x His-tag [Zhang 2002]; expression in Escherichia coli NZN111 with IdhA and pflB genes inactivated for the production of succinic acid [Gou 2012]
Purification in Escherichia coli: partial [Imsande 1961, Dahmen 1967]; recombinant enzyme [Zhang 2002]
Application in Escherichia coli: synthesis (overexpression of enzyme gene under anaerobic conditions in a strain lacking IdhA and pflB gene products leads to 3.21fold increase in NAD+ and 1.67fold increase in NADH in the recombinant strain. Enzyme expression restores cell growth and glucose utilization under anaerobic conditions. After 72 h, the recombinant strain can consume 14 g/l of lgucose and produce 6.23 g/l of succinic acid) [Gou 2012]
Names used in Escherichia coli: nicotinamide/nicotinic acid mononucleotide adenylyltransferase [Zhai 2009]; nadD [Lau 2009, Gou 2012, Wang 2017]; NMN/NaMN adenylyltransferase [Lau 2009]; NaMNAT [Gou 2012]

References:
[Imsande 1961] Imsande, J. Pathway of diphosphopyridine nucleotide biosynthesis in Escherichia coli (1961), J. Biol. Chem., 236, 1494-1497.
[Dahmen 1967] Dahmen, W.; Webb, B.; Preiss, J. The deamido-diphosphopyridine nucleotide and diphosphopyridine nucleotide pyrophosphorylases of Escherichia coli and yeast (1967), Arch. Biochem. Biophys., 120, 440-450.
[Zhang 2002] Zhang, H.; Zhou, T.; Kurnasov, O.; Cheek, S.; Grishin, N.V.; Osterman, A. Crystal structures of E. coli nicotinate mononucleotide adenylyltransferase and its complex with deamido-NAD (2002), Structure, 10, 69-79.
[Stancek 2003] Stancek, M.; Isaksson, L.A.; Ryden-Aulin, M. fusB is an allele of nadD, encoding nicotinate mononucleotide adenylyltransferase in Escherichia coli (2003), Microbiology, 149, 2427-2433.
[Zhai 2009] Zhai, R.G.; Rizzi, M.; Garavaglia, S. Nicotinamide/nicotinic acid mononucleotide adenylyltransferase, new insights into an ancient enzyme (2009), Cell. Mol. Life Sci., 66, 2805-2818.
[Lau 2009] Lau, C.; Niere, M.; Ziegler, M. The NMN/NaMN adenylyltransferase (NMNAT) protein family (2009), Front. Biosci., 14, 410-431.
[Gou 2012] Gou, D.; Liang, L.; Liu, R.; Zhang, C.; Wu, M.; Ma, J.; Chen, K.; Zhu, J.; Jiang, M. Effect of overexpression of nicotinic acid mononucleotide adenylyltransferase on succinic acid production in Escherichia coli NZN111 (2012), Chin. J. Biotechnol., 28, 1059-1069.
[Rodionova 2015] Rodionova, I.A.; Zuccola, H.J.; Sorci, L.; Aleshin, A.E.; Kazanov, M.D.; Ma, C.T.; Sergienko, E.; Rubin, E.J.; Locher, C.P.; Osterman, A.L. Mycobacterial nicotinate mononucleotide adenylyltransferase: structure, mechanism, and implications for drug discovery (2015), J. Biol. Chem., 290, 7693-7706.
[O'Hara 2014] O'Hara, J.K.; Kerwin, L.J.; Cobbold, S.A.; Tai, J.; Bedell, T.A.; Reider, P.J.; Llinas, M. Targeting NAD+ metabolism in the human malaria parasite Plasmodium falciparum (2014), PLoS ONE, 9, e94061.
[Wang 2017] Wang, X.; Zhou, Y.; Wang, L.; Liu, W.; Liu, Y.; Peng, C.; Zhao, Z. Engineering Escherichia coli nicotinic acid mononucleotide adenylyltransferase for fully active amidated NAD biosynthesis (2017), Appl. Environ. Microbiol., 83, e00692 .
[Bathke 2016] Bathke, J.; Fritz-Wolf, K.; Brandstaedter, C.; Burkhardt, A.; Jortzik, E.; Rahlfs, S.; Becker, K. Structural and functional characterization of Plasmodium falciparum nicotinic acid nononucleotide adenylyltransferase (2016), J. Mol. Biol., 428, 4946-4961 .